Curated chemical-gene interactions, Comparative Toxicogenomics Database
Organism: Mus musculus

The compound results in increased expression of protein:
- Ahr, Gper1, Pcna, Ptgs2 (PMID 37169060)
- Acta2, Esr1 (PMID 28923513)
- Cat (PMID 34374107)
- Vegfa (PMID 26358519)

The compound results in increased expression of mRNA:
- Cyp1a1, Egfr, Tgfbr1 (PMID 28923513)
- Ido1, Tdo2 (PMID 37169060)

The compound affects the expression of mRNA:
- Ahr, Igf1, Tgfb1, Tgfbr2 (PMID 28923513)

The compound results in decreased expression of protein:
- Esr2, Il10 (PMID 37169060)
- Ahr (PMID 28923513)

The compound results in increased phosphorylation of protein:
- Mapk1, Mapk3, Smad3 (PMID 28923513)

Interactions in context:
- the compound affects the reaction [AHR protein affects the expression of CYP1A1 mRNA] (PMID 28923513)
- the compound affects the reaction [AHR protein affects the expression of EGFR mRNA] (PMID 28923513)
- the compound affects the reaction [AHR protein affects the expression of IGF1 mRNA] (PMID 28923513)
- the compound affects the reaction [AHR protein affects the expression of TGFB1 mRNA] (PMID 28923513)
- the compound affects the reaction [AHR protein affects the expression of TGFBR2 mRNA] (PMID 28923513)
- [the compound co-treated with Diethylnitrosamine] results in increased expression of NFE2L2 protein (PMID 28634113)
- Cholecalciferol inhibits the reaction [[the compound co-treated with Diethylnitrosamine] results in increased expression of RELA protein] (PMID 28634113)
- [the compound co-treated with Diethylnitrosamine] results in increased expression of RELA protein (PMID 28634113)
- [the compound co-treated with Diethylnitrosamine co-treated with Cholecalciferol] results in increased expression of TGFA protein (PMID 28634113)
- [the compound co-treated with Diethylnitrosamine] results in increased expression of TGFA protein (PMID 28634113)
- the compound promotes the reaction [Aminolevulinic Acid results in decreased activity of UROD protein] (PMID 8937451)
- Cholecalciferol inhibits the reaction [[the compound co-treated with Diethylnitrosamine] results in increased expression of VDR protein] (PMID 28634113)
- [the compound co-treated with Diethylnitrosamine] results in decreased expression of VDR protein (PMID 28634113)

Effects on cell and tissue processes:
- [the compound co-treated with Diethylnitrosamine] results in decreased apoptotic process, in Liver (PMID 28634113)
- Dopamine inhibits the reaction [[methylmercuric chloride co-treated with Dichlorodiphenyl Dichloroethylene co-treated with beta-hexachlorocyclohexane co-treated with the compound co-treated with 2,2',3',4,4',5-hexachlorobiphenyl co-treated with 2,4,5,2',4',5'-hexachlorobiphenyl] results in increased cell death], in Cerebral Cortex, Neurons, Cells, Cultured (PMID 30075218)
- the compound results in increased cell death, in Mammary Glands, Animal, Epithelial Cells, Cell Line (PMID 28923513)
- [methylmercuric chloride co-treated with Dichlorodiphenyl Dichloroethylene co-treated with beta-hexachlorocyclohexane co-treated with the compound co-treated with 2,2',3',4,4',5-hexachlorobiphenyl co-treated with 2,4,5,2',4',5'-hexachlorobiphenyl] results in increased cell death, in Cerebral Cortex, Neurons, Cells, Cultured (PMID 30075218)
- 4-(5-benzo(1,3)dioxol-5-yl-4-pyridin-2-yl-1H-imidazol-2-yl)benzamide inhibits the reaction [the compound affects cell migration], in Mammary Glands, Animal, Epithelial Cells, Cell Line (PMID 28923513)
- alpha-naphthoflavone inhibits the reaction [the compound affects cell migration], in Mammary Glands, Animal, Epithelial Cells, Cell Line (PMID 28923513)
- the compound affects cell migration, in Mammary Glands, Animal, Epithelial Cells, Cell Line (PMID 28923513)
- Cholecalciferol inhibits the reaction [[the compound co-treated with Diethylnitrosamine] results in decreased cell population proliferation], in Liver (PMID 28634113)
- [the compound co-treated with Diethylnitrosamine] results in decreased cell population proliferation, in Liver (PMID 28634113)
- the compound results in increased cell population proliferation, in Mammary Glands, Animal (PMID 28923513)
- the compound results in increased cell population proliferation, in Mammary Glands, Animal, Cell Line, Tumor (PMID 37169060)
- the compound affects cellular metabolic process, in Mammary Glands, Animal, Cell Line, Tumor (PMID 37169060)
- the compound results in increased detection of oxidative stress, in Testis (PMID 34374107)
- [the compound results in increased detection of oxidative stress] which results in increased abundance of Reactive Oxygen Species, in Testis (PMID 34374107)
- Cholecalciferol inhibits the reaction [[the compound co-treated with Diethylnitrosamine] results in decreased glutathione biosynthetic process], in Liver (PMID 28634113)
- [the compound co-treated with Diethylnitrosamine] results in decreased glutathione biosynthetic process, in Liver (PMID 28634113)
- Cholecalciferol inhibits the reaction [[the compound co-treated with Diethylnitrosamine] results in decreased glutathione peroxidase activity], in Liver (PMID 28634113)
- [the compound co-treated with Diethylnitrosamine] results in decreased glutathione peroxidase activity, in Liver (PMID 28634113)
- Cholecalciferol inhibits the reaction [[the compound co-treated with Diethylnitrosamine] results in decreased lipid catabolic process], in Liver (PMID 28634113)
- [the compound co-treated with Diethylnitrosamine] results in decreased lipid catabolic process, in Liver (PMID 28634113)
- the compound results in increased negative regulation of mitotic cell cycle, in Mammary Glands, Animal, Epithelial Cells, Cell Line (PMID 28923513)
- the compound affects neuron differentiation, in Embryonic Stem Cells (PMID 24157519)
- Acetylcysteine inhibits the reaction [the compound results in decreased neuron projection development], in GABAergic Neurons (PMID 24157519)
- the compound results in decreased neuron projection development, in GABAergic Neurons (PMID 24157519)
- the compound results in increased reactive oxygen species metabolic process, in Embryonic Stem Cells (PMID 24157519)
- the compound results in decreased spermatogenesis, in Seminiferous Tubules (PMID 34374107)
- the compound results in increased superoxide dismutase activity, in Testis (PMID 34374107)
- the compound results in increased wound healing, spreading of cells, in Mammary Glands, Animal, Cell Line, Tumor (PMID 37169060)

Compound: Hexachlorobenzene (MeSH D006581)
